MNXR144847: Mannose-(inositol-P)2-ceramide, ceramide-1 (24C) phospholipase C

Reaction: mannose-(inositol-P)2-ceramide, ceramide-1 (24C), yeast-specific (MNXM12202) + 100 H2O (WATER) = 100 Mannose inositol P 2 (MNXM5816) + 100 N-tetracosanoylsphinganine (MNXM64020)
Not balanced or not checked.
Compounds:
- mannose-(inositol-P)2-ceramide, ceramide-1 (24C), yeast-specific (MNXM12202; seedM:cpd15253)
- H2O (WATER; mnx:WATER), H2O, charge 0, SMILES [H]O[H]
- Mannose inositol P 2 (MNXM5816; biggM:man2mi1p__D)
- N-tetracosanoylsphinganine (MNXM64020; chebi:52961), C42H85NO3, charge 0, SMILES CCCCCCCCCCCCCCCCCCCCCCCC(=O)N[C@@H](CO)[C@H](O)CCCCCCCCCCCCCCC

The same reaction in each source database:
- ModelSEED rxn13347 (Mannose-(inositol-P)2-ceramide, ceramide-1 (24C) phospholipase C; MIP2C124PLC_SC): H2O + 0.01 mannose-(inositol-P)2-ceramide, ceramide-1 (24C), yeast-specific = H+ + Ceramide-1 Sphinganine:n-C24:0) + Mannose-(inositol-P)2
